H2AZ1
Type: protein
Organism: Homo sapiens
Identifier: P0C0S5
Protein name: Histone H2A.Z

Curated causal relations that act on it:
- DZIP3 (E3 ubiquitin-protein ligase DZIP3) up-regulates the activity of H2AZ1 by monoubiquitination at Lys121 (IHKSLIGkKGQQKTV).
  Evidence (PMID 18206970; Homo sapiens): 2A-HUB catalyzes monoubiquitination of H2A at lysine 119, functioning as a combinatoric component of the repression machinery required for specific gene regulation programs. Thus, 2A-HUB mediates a selective repression of a specific set of chemokine genes in macrophages, critically modulating migratory responses to TLR activation. H2A monoubiquitination acts to prevent FACT recruitment at the transcriptional promoter region, blocking RNA polymerase II release at the early stage of elongation.
- SLBP (Histone RNA hairpin-binding protein) increases the expression of H2AZ1 by translation regulation.
  Evidence (PMID 19155325; Homo sapiens, U2-OS cell): Synthesis of mature histone mRNA requires only a single processing reaction: an endonucleolytic cleavage between a conserved stem-loop and a purine-rich downstream element to form the 3' end. The stem-loop binding protein (SLBP) is required for processing, and following processing, histone mRNA is transported to the cytoplasm, where SLBP participates in translation of the histone mRNA We used radiolabeled probes generated by PCR targeting the open reading frame (ORF) to detect histones H2A, H2B, H3, H4, and H1 and used 7SK snRNA as a loading control (Fig. 2A). The abundance of histone H2A, H2B, H3, and H4 mRNAs is reduced to 37% to 70% of control levels in the SLBP knockdown cells when compared to the C2 control.
- ZNHIT1 (Zinc finger HIT domain-containing protein 1) acts, with unknown effect, on H2AZ1 (indirect).
  Evidence (PMID 20473270; Homo sapiens, muscle): The chromatin-remodelling complex snf2-related cbp activator protein (srcap) regulates chromatin structure in yeast by modulating the exchange of histone h2a for the h2a.z variant. We also show that p18hamlet is required for h2a.z accumulation into this genomic region and for subsequent muscle gene transcriptional activation.